Human myometrium differentially expresses mTOR signalling components before and during pregnancy: evidence for regulation by progesterone
The human myometrium differentially expresses mTOR signalling components before and during pregnancy: evidence for regulation by progesterone. Helen A Foster, et al. J Steroid Biochem Mol Biol. ;139:10.1016/j.jsbmb.2013.02.017. PMC3855612, F4

Functional annotation table of the components related to the mTOR pathway that have been downregulated (red rectangle) and upregulated (blue rectangle) following P4 treatment based on Nimblegen array data.

Automatic matches of the figure's words to Homo sapiens gene names (unchecked): IRS1, PTEN, PDK1, MTOR, RICTOR, TSC1, RHEB, TSC2, DEPTOR
